A compound

[Properties]
* Formula: C13H8S2
* Exact mass: 228.0067
* Mol weight: 228.34

[Classification]
* Phytochemical compounds > Fatty acids related compounds > Fatty acids > Polyynes

This compound is Thiarubrine B.
KEGG compound C08462
Also called: Thiarubrin B; 3-(3-Buten-1-ynyl)-6-(1,3-pentadiynyl)-1,2-dithiin

[Cross-references]
* CAS: 71539-72-5
* PubChem: 10655
* KNApSAcK: C00001296
* NIKKAJI: J489.432D
